Automatic matches of the figure's words to Homo sapiens gene names (unchecked): RHOG, RAC2, RAC1, RAC3, DST

Caption: Protein Pathway Activation Map of SCC. A Cancer Landscape (CScape) Protein Pathway Activation Map (4 Top left) is shown using population averages of RPMA data from patients with AK and SCC. Higher fold differences in the SCC group are shown in increasing shades of red while higher fold differences in signaling in the AK group are shown in green. Each balloon pin is placed over the protein measured. Magnified views of the AMPK-mTOR pathway (green box, middle top) and RAS-RAF-ERK pathway (red box, middle bottom) are shown to reveal pathway detail. Linked pathway members from each pathway are numbered and the individual protein data are plotted as scatter plots for the statistically significant endpoints.
Paper: Functional Protein Pathway Activation Mapping of the Progression of Normal Skin to Squamous Cell Carcinoma. Janine G. Einspahr, et al. Cancer Prev Res (Phila). ;5(3):403-413. PMC3297971, F4
Pathway figure: Protein Pathway Activation Map of SCC
